Reaction: cis,cis-3,6-Dodecadienoyl-CoA <-> trans,cis-Lauro-2,6-dienoyl-CoA (SABIO-RK)
Pathways: Fatty acid metabolism
KEGG Reaction: R04756